Organism: Homo sapiens
Source: DisGeNet, disease

Members (40):
- ACHE, AKAP5, APP, AVP, BCL2, CHRM1, CHRNA7, COMT, DRD2, GABRA5, GIT1, GRPR, HLA-DPB1, HRH3, HTR1A, HTR6, HTR7, IGF2, IL1B, INS, KL, LNPEP, MAGI2, MAPT, MDK, MIF, NPY, NQO2, PNOC, PSEN1, REL, SIGMAR1, SLC17A6, SLC17A7, SLC6A3, SLC6A4, SPHK2, STAT3, SYP, VEGFA

Category: Age-Related Memory Disorders